Relations of Homo sapiens DLX6 in Comparative Toxicogenomics Database, through Pathway Commons
Gene-to-gene relations here were derived automatically, often by joining two papers through a shared chemical. They need not mean that one gene acts on the other.

DLX6 has its expression controlled by NOG [PMID 27188386].
DLX6 has its state changed by OGA.
DLX6 is affected by 5-azacytidine [PMID 20823114]; FR900359 [PMID 37730182]; Resveratrol [PMID 23557933]; aflatoxin B1 [PMID 27153756]; benzo[a]pyrene [PMID 27901495]; butanal [PMID 26079696]; carbamazepine [PMID 25979313]; copper(II) sulfate [PMID 19549813]; cyclosporin A [PMID 25562108]; dorsomorphin [PMID 27188386]; entinostat [PMID 26272509]; enzyme inhibitor [PMID 23301498]; leflunomide [PMID 28988120]; mercury dibromide [PMID 26272509, 27188386]; methylmercury chloride [PMID 26272509]; nickel atom [PMID 25583101]; p-chloromercuribenzoic acid [PMID 26272509, 27188386]; panobinostat [PMID 26272509]; paracetamol [PMID 26690555]; pentanal [PMID 26079696]; quercetin [PMID 21632981]; sodium arsenite [PMID 34032870]; trichostatin A [PMID 26705709]; valproic acid [PMID 23179753, 24383497, 24935251, 25979313, 28001369].